MNXR173092: D-glucose:acceptor 1-oxidoreductase

Reaction: AH2 (MNXM1102421) + D-glucono-1,5-lactone (MNXM1369177) = alpha-D-glucose (MNXM1105027) + A (MNXM35)
Not balanced or not checked.
Compounds:
- AH2 (MNXM1102421; seedM:cpd11610)
- D-glucono-1,5-lactone (MNXM1369177; chebi:16217), C6H10O6, charge 0, SMILES O=C1O[C@H](CO)[C@@H](O)[C@H](O)[C@H]1O
- alpha-D-glucose (MNXM1105027; chebi:17925), C6H12O6, charge 0, SMILES OC[C@H]1O[C@H](O)[C@H](O)[C@@H](O)[C@@H]1O
- A (MNXM35; chebi:13193), H4*, charge 0, SMILES [H][*]([H])([H])[H]
EC numbers: 1.1.99.10 (Transferred entry: 1.1.5.9)

The same reaction in each source database:
- ModelSEED rxn15032 (D-glucose:acceptor 1-oxidoreductase; R00305): A + alpha-D-Glucose = Gluconolactone + AH2
